# Formate-dependent nitrite reductase complex subunit nrfG (nrfG, b4076, UniProt P32712)

Organism: Escherichia coli K-12 MG1655
General function: Involved in protein binding
Specific function: Required for formate-dependent nitrite reduction. Not required for the biosynthesis of any of the c-type cytochromes nor for the secretion of the periplasmic cytochromes

## Gene Ontology
Function: binding

## References
PMID 8265357, PMID 9278503, PMID 8842153, PMID 16738553, PMID 8057835